Biotransformation rule bt0259: disubstituted Sulfide -> Aldehyde + Sulfide (EAWAG-BBD)

Monoalkylthiol -> Aldehyde + H2S
Thiol alkene -> Alcohol
Monoalkylthiophosphate -> Aldehyde + Thiophosphate
Aerobic Likelihood: Neutral
EAWAG-BBD Reaction(s):
- Benzyl sulfide (C(SCc1ccccc1)c1ccccc1) + [O] => Benzaldehyde (O=Cc1ccccc1) + Benzyl mercaptan (SCc1ccccc1); catalysed by no enzyme named; reference: Itoh N, Yoshida M, Miyamoto T, Ichinose H, Wariishi H, Tanaka H. FEBS Lett (1997) 412(2): 281-4.
- Dimethyl Sulfide (CSC) + NADH + O2 => Methanethiol (CS) + Formaldehyde (C=O) + NAD+ + OH-; catalysed by dimethyl sulfide monooxygenase (EC 1.14.13.-); reference: De Bont, J. A. M., van Dijken, J. P., & Harder, W. (1981). Journal of General Microbiology, 127, 315-323.
- Malathion dicarboxylate (COP(=S)(OC)SC(CC([O-])=O)C([O-])=O) + O2 + 2H+ + 2e- => Dimethyldithiophosphate (COP(S)(=S)OC) + Oxaloacetate ([O-]C(=O)CC(=O)C([O-])=O) + H2O; catalysed by malathion dicarboxylate oxidoreductase (EC 1.14.-.-); reference: Laveglia J, Dahm PA. Annu Rev Entomol (1977) 22: 483-513.
- Methanethiol (CS) + O2 + H2O => Hydrogen Sulfide (S) + Formaldehyde (C=O) + H2O2; catalysed by methyl mercaptan oxidase (EC 1.8.3.4); reference: Suylen, G. M. H., Lange, P. J., van Dijken, J. P., & Kuenen, J. G. (1987). Journal of General Microbiology, 133, 2989-2994.
- Phorate (CCOP(=S)(OCC)SCSCC) => Diethyl dithiophosphate (CCOP([S-])(=S)OCC); catalysed by no enzyme named; reference: Rani R, Lal R, Kanade GS, Juwarkar A. Lett Appl Microbiol (2009) 49(1): 112-6.
Comments:
If there are two possible cleavage sites, will show products for both. Rule will produce cis products in rings with double bonds.
Enzymes whose known reactions match this rule in silico (enviLink): S-(hydroxymethyl)mycothiol dehydrogenase (EC 1.1.1.306); malathion dicarboxylate oxidoreductase (EC 1.14.-.-); dimethyl sulfide monooxygenase (EC 1.14.13.-); dissimilatory dimethyl sulfide monooxygenase (EC 1.14.13.131); prenylcysteine oxidase (EC 1.8.3.5); farnesylcysteine lyase (EC 1.8.3.6).